RHEA:50188: N-(5Z,8Z,11Z,14Z)-eicosatetraenoyl-glycine + O2 = N-(15S)-hydroperoxy-(5Z,8Z,11Z,13E)-eicosatetraenoyl-glycine

Left side:
- N-(5Z,8Z,11Z,14Z)-eicosatetraenoyl-glycine [N-arachidonoylglycinate]: CHEBI:59002; formula C22H34NO3, charge -1; SMILES CCCCC/C=C\C/C=C\C/C=C\C/C=C\CCCC(=O)NCC(=O)[O-]
- O2 [dioxygen]: CHEBI:15379; formula O2, charge 0; SMILES O=O
Right side:
- N-(15S)-hydroperoxy-(5Z,8Z,11Z,13E)-eicosatetraenoyl-glycine [N-[(15S)-hydroperoxy-(5Z,8Z,11Z,13E)-icosatetraenoyl]glycinate]: CHEBI:132076; formula C22H34NO5, charge -1; SMILES CCCCC[C@@H](/C=C/C=C\C/C=C\C/C=C\CCCC(=O)NCC(=O)[O-])OO
Reaction SMILES (left to right): CCCCC/C=C\C/C=C\C/C=C\C/C=C\CCCC(=O)NCC(=O)[O-].O=O>>CCCCC[C@@H](/C=C/C=C\C/C=C\C/C=C\CCCC(=O)NCC(=O)[O-])OO
Status: approved, chemically balanced.

Enzymes curated in Swiss-Prot (12 proteins, 7 organisms):
- Homo sapiens (Human): ALOX15B, Polyunsaturated fatty acid lipoxygenase ALOX15B (O15296; physiological direction left-to-right; experimental; PMID:17493578); ALOX15, Polyunsaturated fatty acid lipoxygenase ALOX15 (P16050; physiological direction left-to-right; by similarity); ALOX12, Polyunsaturated fatty acid lipoxygenase ALOX12 (P18054; physiological direction left-to-right; experimental; PMID:17493578)
- Oryctolagus cuniculus (Rabbit): ALOX15, Polyunsaturated fatty acid lipoxygenase ALOX15 (P12530; physiological direction left-to-right; experimental; PMID:17493578)
- Bos taurus (Bovine): ALOX15, Polyunsaturated fatty acid lipoxygenase ALOX15 (P27479; physiological direction left-to-right; by similarity)
- Mus musculus (Mouse): Alox15, Polyunsaturated fatty acid lipoxygenase ALOX15 (P39654; physiological direction left-to-right; by similarity); Alox12, Polyunsaturated fatty acid lipoxygenase ALOX12 (P39655; physiological direction left-to-right; by similarity)
- Pongo abelii (Sumatran orangutan) (Pongo pygmaeus abelii): ALOX15, Polyunsaturated fatty acid lipoxygenase ALOX15 (Q5RBE8; physiological direction left-to-right; by similarity)
- Rattus norvegicus (Rat): Alox12, Polyunsaturated fatty acid lipoxygenase ALOX12 (F1LQ70; physiological direction left-to-right; by similarity); Alox15, Polyunsaturated fatty acid lipoxygenase ALOX15 (Q02759; physiological direction left-to-right; by similarity); Alox15b, Polyunsaturated fatty acid lipoxygenase ALOX15B (Q8K4F2; physiological direction left-to-right; by similarity)
- Sus scrofa (Pig): ALOX15, Polyunsaturated fatty acid lipoxygenase ALOX15 (P16469; physiological direction left-to-right; by similarity)

Literature: PMID:17493578
